Lc4Cer (cpd41712) in ModelSEED biochemistry

formula C30H50N2O23R2, charge 0; SMILES *C(=O)N[C@@H](CO[C@@H]1O[C@H](CO)[C@@H](O[C@@H]2O[C@H](CO)[C@H](O)[C@H](O[C@@H]3O[C@H](CO)[C@@H](O)[C@H](O[C@@H]4O[C@H](CO)[C@H](O)[C@H](O)[C@H]4O)[C@H]3NC(C)=O)[C@H]2O)[C@H](O)[C@H]1O)[C@@H](*)O

Synonyms: a lacto-series glycosphingolipid; beta-D-Gal-(1->3)-beta-D-GlcNAc-(1->3)-beta-D-Gal-(1->4)-beta-D-Glc-(1<->1')-Cer

MetaCyc Lacto-Series-GSLs; ChEBI 90800

Consumed in:
- GDP-beta-L-fucose + Lc4Cer <=> GDP + H+ + IV2Fuc-Lc4Cer (rxn52689)
- GDP-beta-L-fucose + Lc4Cer <=> GDP + H+ + a lactoside III(4)-a-Fuc-Lc4Cer (rxn52697)